Reaction: galactitol (MNXM1233) [side 1] + phosphoenolpyruvate (MNXM73) [side 2] = pyruvate (MNXM23) [side 2] + galactitol 1-phosphate (MNXM731248) [side 2]
Mass and charge balanced. Transport between compartments.

The same reaction in each source database:
- BiGG: Galactitol 1-phosphate [cytosol] + Pyruvate [cytosol] = Phosphoenolpyruvate [cytosol] + Galactitol [extracellular]
- BiGG: Galactitol 1-phosphate [cytosol] + Pyruvate [cytosol] = Phosphoenolpyruvate [cytosol] + Galactitol [periplasm]
- ModelSEED: Phosphoenolpyruvate [inside] + Dulcose [outside] = Pyruvate [inside] + Galactitol 1-phosphate [inside]

Names: Galactitol transport via PEP:Pyr PTS; Galactitol transport via PEP:Pyr PTS (periplasm); GALTpts; TRANS-RXN-161.cp

Source identifiers: BiGG GALTpts, BiGG GALTptspp, ModelSEED rxn05567, ModelSEED rxn08586
MetaNetX MNXR100018
